USF2 upstream stimulatory factor complex
Organism: Homo sapiens
Complex Portal accession: CPX-3083
Also called: USF2 major late transcription factor complex
Assembly: Homodimer

Ubiquitous upstream stimulatory factor transcription factor that binds to a symmetrical DNA sequence (E-box) (5'-CACGTG-3') that is found in a variety of viral and cellular promoters.

Properties: Isoforms USF2a and USF2b can both participate in this complex.

Gene Ontology: RNA polymerase II regulatory region sequence-specific DNA binding (GO:0000977); regulation of transcription from RNA polymerase II promoter (GO:0006357); upstream stimulatory factor complex (GO:1990378); sequence-specific DNA binding RNA polymerase II transcription factor activity (GO:0000981)

Components:
- USF2 (Upstream stimulatory factor 2, UniProt Q15853), 2 copies

Evidence: physical interaction evidence used in manual assertion (ECO:0000353); intact:EBI-9515527